Organism: Caenorhabditis elegans

Components:
1. hsp-90 (Heat shock protein 90, UniProt Q18688), 2 copies
2. daf-41 (Co-chaperone protein daf-41, UniProt Q23280)

Evidence: biological system reconstruction evidence based on inference from background scientific knowledge used in manual assertion (ECO:0005547)
References: PMID 20880838

Complex: Hsp90-daf-41 chaperone complex
Complex Portal accession: CPX-4004
Also called: daf-21-daf-41 chaperone complex; Hsp90-p23 chaperone complex; Hsp90/daf-21-p23/daf-41 chaperone complex

A chaperone complex that may be required for the proper folding, maturation and stabilization of target proteins. As in human (but not in yeast), the complex in C.elegans exhibits little ATP hydrolysis activity due to the binding of p23/daf-41 to daf-21/Hsp90, which inhibits the ATPase of daf-21/Hsp90. Within the complex, p23/daf-41 controls the ATP hydrolysis rate to regulate the formation of stable complexes between Hsp90/daf-21 and its target proteins.

Properties: p23/daf-41 binds to the closed conformation of Hsp90/daf-21. Binding of p23/daf-41 to Hsp90/daf-21 blocks the ATP binding site on Hsp90/daf-21. p23/daf-41 competes with co-chaperones cdc-37 (O02108) and sti-1 (O16259) for binding to Hsp90/daf-21.

Gene Ontology: protein folding chaperone (GO:0044183); chaperone complex (GO:0101031); protein maturation (GO:0051604)